BioModels MODEL2103290001: Sharma2022 - Temperature-dependent NAD biosynthesis model

A computational mathematical model of NAD biosynthesis via PncA and Nampt pathway in thermophiles. It includes the temperature dependence of the reaction rates.
Publication: Early Evolutionary Selection of NAD Biosynthesis Pathway in Bacteria | Suraj Sharma, Yin-Chen Hsieh, Jörn Dietze, Mathias Bockwoldt, \Oyvind Str\omland, Mathias Ziegler, Ines Heiland | Metabolites , 6/ 2022 , Volume 12 , Issue 7 , pages: 569 , DOI: 10.3390/metabo12070569 | Department of Arctic and Marine Biology, Faculty of Biosciences, Fisheries and Economics, UiT The Arctic University of Norway, 9037 Tromsø, Norway | Bacteria use two alternative pathways to synthesize nicotinamide adenine dinucleotide (NAD) from nicotinamide (Nam). A short, two-step route proceeds through nicotinamide mononucleotide (NMN) formation, whereas the other pathway, a four-step route, includes the deamidation of Nam and the reamidation of nicotinic acid adenine dinucleotide (NAAD) to NAD. In addition to having twice as many enzymatic steps, the four-step route appears energetically unfavourable, because the amidation of NAAD includes the cleavage of ATP to AMP. Therefore, it is surprising that this pathway is prevalent not only in bacteria but also in yeast and plants. Here, we demonstrate that the considerably higher chemical stability of the deamidated intermediates, compared with their amidated counterparts, might compensate for the additional energy expenditure, at least at elevated temperatures. Moreover, comprehensive bioinformatics analyses of the available >6000 bacterial genomes indicate that an early selection of one or the other pathway occurred. The mathematical modelling of the NAD pathway dynamics supports this hypothesis, as there appear to be no advantages in having both pathways.

Compartments: NADA (size 1)

Species
- NA: symbol NA_NADA; initial 0
- NaMN: symbol NaMN_NADA; initial 0
- NAM: symbol NAM_NADA; initial 0
- NAD: symbol NAD_NADA; initial 0.3
- NaAD: symbol NaAD_NADA; initial 0
- NMN: symbol NMN_NADA; initial 0
- NAR: symbol NAR_NADA; initial 0
- H2O: symbol H2O_NADA; initial 1; fixed
- ADP: symbol ADP_NADA; initial 1; fixed
- ATP: symbol ATP_NADA; initial 1; fixed
- PPi: symbol PPi_NADA; initial 0.012; fixed. In E. coli intracellular concentration of 0.5mM (https://doi.org/10.1111/j.1432-1033.1982.tb06878.x)
- PRPP: symbol PRPP_NADA; initial 1; fixed
- AMP: symbol AMP_NADA; initial 1; fixed
- Gln: symbol Gln_NADA; initial 1; fixed
- Glu: symbol Glu_NADA; initial 1; fixed
- H3_ac: symbol H3_ac_NADA; initial 1; fixed
- H3_deac: symbol H3_deac_NADA; initial 1; fixed
- Pi: symbol Pi_NADA; initial 1; fixed
- NR: symbol NR_NADA; initial 0

Reactions
1. PNCA: NAM + H2O => NA
   rate = NADA * Product_inhibition_scaling(ET_NADA, scaling, Kcat, NAM_NADA, Km, NA_NADA, Ki)
   with Kcat = 0.69, Km = 0.009, Ki = 0.1
   EC 3.5.1.19, PMID 22229411, PMID 3036844
2. NAPRT: NA + ATP + PRPP => NaMN + ADP + PPi
   rate = NADA * TwosubstratesMMs2constant(ET_NAPRT, turnover, NA_NADA, ATP_NADA, scaling, Km)
   with turnover = 3.3, Km = 0.0015
   EC 2.4.2.11, PMID 6224784
3. NMNAT1-NaMN: NaMN + ATP <=> NaAD + PPi
   modifiers: NMN (lowers the rate), NAD (lowers the rate)
   rate = NADA * Competitie_inhibition_two_substrates_s2_const_scaling(ET_NMNAT1, scaling, kcat_A, NaMN_NADA, Km_A, kcat_PA, NaAD_NADA, Km_PA, NMN_NADA, Km_B, NAD_NADA, Km_PB)
   with kcat_A = 42.9, Km_A = 0.0677, kcat_PA = 103.8, Km_PA = 0.502, Km_B = 22.3, Km_PB = 0.059
   EC 2.7.7.1, EC 2.7.7.18, PMID 16118205, PMID 17402747
4. NADS: NaAD + ATP + Gln + H2O => Glu + NAD + PPi + AMP
   rate = NADA * TwosubstratesMMs2constant(ET_NADS, turnover, NaAD_NADA, ATP_NADA, scaling, Km)
   with turnover = 0.16, Km = 0.021
   EC 6.3.5.1, PMID 19647806
5. SIRT: NAD + H3_ac => NAM + H3_deac
   rate = NADA * Product_inhibition_two_susbtrates_s2_const_scaling(ET_SIRT, scaling, Kcat, NAD_NADA, H3_ac_NADA, Km, NAM_NADA, Ki)
   with Kcat = 0.67, Km = 0.029, Ki = 0.06
6. NAMPT: NAM + ATP + PRPP => NMN + Pi
   modifier: NAD (lowers the rate)
   rate = NADA * Competitive_inhibition_scaling(ET_NAMPT, scaling, Kcat, NAM_NADA, Km, NAD_NADA, Ki)
   with Kcat = 0.0077, Km = 5e-06, Ki = 0.0021
   Alias NamPRT Optimization to get same [NAD] as NADA system leads to ET=125
7. NMNAT1-NMN: NMN + ATP <=> NAD + PPi
   modifiers: NaMN (lowers the rate), NaAD (lowers the rate)
   rate = NADA * Competitive_inihibition_two_substrate_Keq_and_scaling(ET_NMNAT1, scaling, kcat_A, NMN_NADA, Km_A, NAD_NADA, Keq_NMNAT_NMN, NaMN_NADA, Km_B, NaAD_NADA, Km_PB)
   with kcat_A = 53.8, Km_A = 0.0223, Km_B = 0.0677, Km_PB = 0.502
8. NT5-NaMN: NaMN + H2O => NAR
   rate = NADA * MM_with_ET_and_scaling(ET_NT5, scaling, kcat, NaMN_NADA, Km)
   with kcat = 2.8, Km = 3.5
   PMID 26385918
   Km and Kcat from CN-II
9. NT5-NMN: NMN + H2O => NR
   rate = NADA * MM_with_ET_and_scaling(ET_NT5, scaling, kcat, NMN_NADA, Km)
   with kcat = 0.5, Km = 5
   PMID 26385918
   KM and Kcat for CN-III
10. NRK1-NMN: NR + ATP => NMN + ADP
   modifier: NAR
   rate = NADA * MM_with_ET_and_scaling(ET_NRK1, scaling, kcat, NR_NADA, Km)
   with kcat = 0.23, Km = 0.0034
   PMID 19027704
   Kcat calculated from vmax of purified enzyme (600nmol/min*mg) using an MW of 23193 g/mol
11. PNP-NR: NR + Pi => NAM
   modifier: NAR
   rate = NADA * TwosubstratesMMs2constant(ET_PNP, turnover, NR_NADA, Pi_NADA, scaling, Km)
   with turnover = 40, Km = 1.48
   PMID 9030766
12. NRK1-NaMN: NAR + ATP => NaMN + ADP
   modifier: NR
   rate = NADA * MM_with_ET_and_scaling(ET_NRK1, scaling, kcat, NAR_NADA, Km)
   with kcat = 0.23, Km = 0.0034
   PMID 19027704
   Kcat calculated from vmax of purified enzyme (600nmol/min*mg) using an MW of 23193 g/mol for NMN
13. PNP-NAR: NAR + Pi => NA
   modifier: NR
   rate = NADA * TwosubstratesMMs2constant(ET_PNP, turnover, NAR_NADA, Pi_NADA, scaling, Km)
   with turnover = 40, Km = 1.48
   PMID 9030766
   Parameter have to be adjusted for NAR...currently NR affinities are used
14. NMN thermolysis: NMN => NAM
   rate = NADA * Thermolysis(A_NMN, Ea_NMN, temperature, NMN_NADA)
   Data from Øyvind Strømland, Ziegler (unpublished) NMR study of thermohydrolysis
15. NaMN thermolysis: NaMN => NA
   rate = NADA * Thermolysis(A_NaMN, Ea_NaMN, temperature, NaMN_NADA)
16. NAR thermolysis: NAR => NA
   rate = NADA * Thermolysis(A_NAR, Ea_NAR, temperature, NAR_NADA)
   Data from Øyvind Strømland, Ziegler (unpublished) NMR study of thermohydrolysis
17. NR thermolysis: NR => NAM
   rate = NADA * Thermolysis(A_NR, Ea_NR, temperature, NR_NADA)
18. NAD thermolysis: NAD => NAM
   rate = NADA * Thermolysis(A_NAD, Ea_NAD, temperature, NAD_NADA)
   Data from Øyvind Strømland, Ziegler (unpublished) NMR study of thermohydrolysis

Rules and equations
- ATP_consumption_NADA = NAPRT + 2 * NADS + NMNAT1_NaMN + NAMPT_0 + NMNAT1_NMN + NRK1_NaMN + NRK1_NMN
- delta_T = ModelValue_22 - 37
- temp_scaling = exp(Ea_enzymatic_reactions * 1000 / 8.3145 * ModelValue_4 / ((310 + ModelValue_4) * 310))
- scaling = ModelValue_2 * ModelValue_3
- NAD_production_flux__NADA = NADS + NMNAT1_NMN
- production_thermolysis_NR = abs(NT5_NMN - NR_thermolysis)
- Normed_ATP_consumption__NADA = ATP_consumption_NADA / (NMNAT1_NMN + NADS)
- production_thermolysis_NAR = abs(NT5_NaMN - NAR_thermolysis)
- production_thermolysis_NaMN = abs(NMNAT1_NaMN + NAPRT - NaMN_thermolysis)
- production_thermolysis_NAD = abs(NADS - NAD_thermolysis)
- totalET = ModelValue_9 + ModelValue_10 + ModelValue_11 + ModelValue_1 + ModelValue_12 + ModelValue_13 + ModelValue_8 + ModelValue_14 + ModelValue_15
- Total_nicotin_moeity_concentration__NADA = NaAD_NADA + NAD_NADA + NAM_NADA + NaMN_NADA + NA_NADA + NAR_NADA + NMN_NADA + NR_NADA
- ATP_consumption_over_NAD_concentration__NADA = ATP_consumption_NADA / NAD_NADA
- production_thermolysis_NMN = abs(NMNAT1_NMN + NAMPT_0 - NMN_thermolysis)
- ATP_consumption_over_SIrt_flux__NADA = ATP_consumption_NADA / SIRT

Functions
- Product_inhibition_two_susbtrates_s2_const_scaling(ET, scaling, Kcat, S1, S2, Km, I, Ki) = ET * scaling * Kcat * S1 * S2 / ((Km + S1) * (1 + I / Ki))
- Thermolysis(A, Ea, T, substrate) = A * exp((-Ea) * 1000 / (8.3145 * (273 + T))) * substrate
- Competitive_inihibition_two_substrate_Keq_and_scaling(E_T, scaling, kcat_A, A, Km_A, PA, Keq, B, Km_B, PB, Km_PB) = E_T * scaling * (kcat_A * A / Km_A - kcat_A * PA / (Keq * Km_A)) / (1 + A / Km_A + B / Km_B + PA * kcat_A / (Keq * Km_A * kcat_A * E_T) + PB / Km_PB)
- Competitie_inhibition_two_substrates_s2_const_scaling(E_T, scaling, kcat_A, A, Km_A, kcat_PA, PA, Km_PA, B, Km_B, PB, Km_PB) = E_T * scaling * (kcat_A * A / Km_A - kcat_PA * PA / Km_PA) / (1 + A / Km_A + B / Km_B + PA / Km_PA + PB / Km_PB)
- Competitive_inhibition_scaling(ET, scaling, Kcat, S, Km, I, Ki) = ET * scaling * Kcat * S / (Km + S + Km * I / Ki)
- Product_inhibition_scaling(ET, scaling, Kcat, S, Km, I, Ki) = ET * scaling * Kcat * S / (Km + S + Km * I / Ki)
- TwosubstratesMMs2constant(E_T, turnover, s1, s2, scaling, Km) = E_T * turnover * s1 * s2 * scaling / (Km + s1)
- MM_with_ET_and_scaling(ET, scaling, kcat, S, Km) = ET * scaling * kcat * S / (Km + S)

Parameters
ET_NMNAT1 = 17849; enzyme_activity_scaling = 1e-10 1; Ea_enzymatic_reactions (Ea enzymatic reactions) = 80 kJ/mol; NAM_import_velocity (NAM-import velocity) = 0; ET_NADA (ET_PNCA) = 3.83486e-05; ET_NADS = 74977; ET_NAMPT = 1e+06; ET_NAPRT = 1e+06; ET_NRK1 = 229288; ET_NT5 = 100; ET_PNP = 268.859; ET_SIRT = 60623.1
Conc_NAD (Start_Conc_NAD) = 0.3; temperature = 90; Ea_NAD = 89.8255; Ea_NaMN = 142.491; Ea_NAR = 138.606; Ea_NMN = 103.623; Ea_NR = 72.4192; A_NAD = 2.2258e+06; A_NaMN = 2.128e+13; A_NAR = 1.24915e+13; A_NMN = 3.69368e+08; A_NR = 27083.6
Keq_NMNAT_NMN = 10; ModelValue_9 (Initial for ET_NADS) = 74977; ModelValue_10 (Initial for ET_NAMPT) = 1e+06; ModelValue_11 (Initial for ET_NAPRT) = 1e+06; ModelValue_1 (Initial for ET_NMNAT1) = 17849; ModelValue_12 (Initial for ET_NRK1) = 229288; ModelValue_13 (Initial for ET_NT5) = 100; ModelValue_8 (Initial for ET_PNCA) = 3.83486e-05; ModelValue_14 (Initial for ET_PNP) = 268.859; ModelValue_15 (Initial for ET_SIRT) = 60623.1; ModelValue_4 (Initial for delta_T) = 53; ModelValue_3 (Initial for enzyme_activity_scaling) = 1e-10
ModelValue_2 (Initial for temp_scaling) = 92.9166; ModelValue_22 (Initial for temperature) = 90

Initial assignments
- NAD_NADA = Conc_NAD
- ModelValue_9 = ET_NADS
- ModelValue_10 = ET_NAMPT
- ModelValue_11 = ET_NAPRT
- ModelValue_1 = ET_NMNAT1
- ModelValue_12 = ET_NRK1
- ModelValue_13 = ET_NT5
- ModelValue_8 = ET_NADA
- ModelValue_14 = ET_PNP
- ModelValue_15 = ET_SIRT
- ModelValue_4 = delta_T
- ModelValue_3 = enzyme_activity_scaling
- ModelValue_2 = temp_scaling
- ModelValue_22 = temperature